EC 2.4.2.21, nicotinate-nucleotide---dimethylbenzimidazole phosphoribosyltransferase (SABIO-RK enzyme)
Other names: nicotinate-nucleotide:5,6-dimethylbenzimidazole phospho-D-ribosyltransferase; nicotinate mononucleotide-dimethylbenzimidazole phosphoribosyltransferase; nicotinate ribonucleotide:benzimidazole (adenine) phosphoribosyltransferase; nicotinate-nucleotide:dimethylbenzimidazole phospho-D-ribosyltransferase; CobT; nicotinate mononucleotide (NaMN):5,6-dimethylbenzimidazole phosphoribosyltransferase
Class: Transferases > Glycosyltransferases > Pentosyltransferases

Reactions measured:
- Nicotinate D-ribonucleotide + Dimethylbenzimidazole <-> Nicotinate + N1-(5-Phospho-alpha-D-ribosyl)-5,6-dimethylbenzimidazole